When WT mice are treated with antibiotics (ABX) to reduce gut flora and therefore the circulating SCFA, the Olfr78 and Gpr41 sides of the pathway are eliminated simultaneously, and therefore there is little change in blood pressure
Renal and cardiovascular sensory receptors and blood pressure regulation. Jennifer L. Pluznick. Am J Physiol Renal Physiol. 2013 Aug 15;305(4):F439-F444. PMC3891255, F2

When WT mice are treated with antibiotics (ABX) to reduce gut flora and therefore the circulating SCFA, the Olfr78 and Gpr41 sides of the pathway are eliminated simultaneously, and therefore there is little change in blood pressure. However, in mice null for Olfr78, SCFA are signaling solely through the hypotensive side of the pathway. Therefore, if the ligand is reduced by antibiotic treatment in these mice, this hypotensive pathway is disrupted and there is a relative increase in blood pressure.
